# interferon, alpha 1 (INFA1)
Organism: Homo sapiens

Receptors in cell-cell communication lists:
1. IFNAR 1/2: listed by Kirouac 2010